Grk6-Ags3-Galphai2 complex, CXCL8 activated
Organism: Mus musculus
Source: CORUM 5.0

Subunits:
1. Gnai2
2. Gpsm1
3. Grk6